JADE1: pathway-derived functional interactions
Reactome functional interaction network. Organism: Homo sapiens.

- JADE1 acts on [catalysis] H3C1.
- JADE1 is acted on by [expression control] RAD21.
- JADE1 is functionally linked, without direction, to [same complex] ING4, ING5, KAT7, MEAF6.